Organism: Balansia obtecta

Member: Tryptophan dimethylallyltransferase, gene dmaW, UniProt Q6X1E1, EC 2.5.1.34
  dimethylallyl diphosphate + L-tryptophan = 4-(3-methylbut-2-enyl)-L-tryptophan + diphosphate [RHEA:14173]

Pathway: ergot alkaloid biosynthesis (alkaloid biosynthesis) in Balansia obtecta.
